Target: CREBBP
Organism: Homo sapiens
Identifier: Q92793
Protein name: Histone lysine acetyltransferase CREBBP

Regulation collected from pathway and interaction resources:
- CREB1 (Cyclic AMP-responsive element-binding protein 1) activates (majority of sources) or inhibits CREBBP [ACSN, BioGRID, CA1, Cui2007, DIP, DOMINO, HINT, HPRD, Lit-BM-17, NetPath, SPIKE, Wang; PMID 9829964, 12198160, 18599546, 27789289, 36477795, 7870178, 7870179, 8004670, 8413673, 16799563, 7913207, 17476304, 10848610, 10866654, 11259575, 12196545, 15073328, 15454081, 15585582, 15691881, 16007092, 17209043, 17707401, 20541704, 23651431, 8028671, 8663317, 9413984, 9786917, 11313407, 11564156, 12933667, 20403362, 11123304, 11483993]
- IRF3 (Interferon regulatory factor 3) activates CREBBP [BioGRID, DIP, HINT, HPRD, InnateDB, IntAct, KEGG-MEDICUS, Lit-BM-17, SPIKE; PMID 10521456, 14668346, 15107417, 15502848, 17015689, 23824799, 26773386, 9566918, 16154084, 23746807, 12473110, 16154077, 17761676, 18309294, 20581830, 21903422, 27302953, 32826280, 10024886, 10082512, 11314014, 15582653, 16155125, 17126870, 17138826, 17296604, 19218087, 25002588, 9660935, 25733689, 9488451]
- RELA (Transcription factor p65) activates or inhibits CREBBP [BioGRID, CancerCellMap, Cui2007, HINT, HPRD, InnateDB, IntAct, Lit-BM-17, NetPath, SIGNOR, SPIKE, Wang; PMID 10542243, 15806143, 17362989, 19158360, 12881425, 10235267, 10454579, 11931769, 12163591, 12789342, 14597638, 16007092, 16291753, 21483817, 9096323, 9548485, 9659924, 9806899, 17138826, 17296604, 15140884, 17434128, 18241676, 25314079, 25733689, 15334063, 10207072, 16713569]
- SMAD3 (SMAD family member 3) activates CREBBP [HINT, HPRD, InnateDB, Lit-BM-17, NetPath, Wang; PMID 10497242, 15750622, 17283070, 33323411, 15467747, 15849193, 15990875, 18003620, 19589780, 9679056, 9679060]
- STAT1 (Signal transducer and activator of transcription 1-alpha/beta) inhibits CREBBP [BioGRID, CA1, Cui2007, HINT, HPRD, InnateDB, SPIKE, Wang; PMID 15894584, 8986769, 8848048, 9037008, 9773981, 15695802, 16481475, 25451029, 10848577]
- SMAD2 (SMAD family member 2) activates CREBBP [HINT, HPRD, Lit-BM-17, SPIKE, Wang; PMID 15750622, 17283070, 33323411, 9679056, 15231748, 16751102, 18003620, 20403362]
- CHUK (Inhibitor of nuclear factor kappa-B kinase subunit alpha) activates CREBBP [CancerCellMap, HINT, HPRD, InnateDB, Lit-BM-17, NetPath, PhosphoPoint, PhosphoSite, REACH, RLIMS-P, SIGNOR, SPIKE, Sparser, Wang, dbPTM, iPTMnet; PMID 12789342, 14597638, 17434128, 21674813, 22435559, 27220480, 17145710]
- HTT (Huntingtin) inhibits CREBBP [BioGRID, HINT, HPRD, Lit-BM-17, SPIKE; PMID 11264541, 11607033, 15994095, 16456924, 10823891, 17500595, 16713569]
- KAT2B (Histone acetyltransferase KAT2B) activates CREBBP [Cui2007, HINT, HPRD, IntAct, Lit-BM-17, SPIKE, Wang; PMID 11864601, 8684459, 9267036, 9445475, 9687513, 9687573, 17496784]
- CTNNB1 (Catenin beta-1) activates or inhibits CREBBP [BioGRID, Cui2007, HINT, HPRD, KEGG, Lit-BM-17, SPIKE, Wang; PMID 16476742, 21751375, 23273993, 11973335, 18347063, 10769018]
- KHDRBS1 (KH domain-containing, RNA-binding, signal transduction-associated protein 1) inhibits CREBBP [BioGRID, Cui2007, HINT, HPRD, Lit-BM-17, SIGNOR, SPIKE, Wang; PMID 15021911, 12496368, 32238831, 17891136, 16713569]
- NCOA2 (Nuclear receptor coactivator 2) inhibits CREBBP [HINT, HPRD, Lit-BM-17, SPIKE, Wang; PMID 15657427, 15987788, 9430642, 9192892, 17145710]
- TDG (G/T mismatch-specific thymine DNA glycosylase) activates CREBBP [BioGRID, HINT, HPRD, SPIKE, Wang; PMID 24748645, 11864601, 17060459, 28680062, 17129768]
- ATF4 (Cyclic AMP-dependent transcription factor ATF-4) inhibits CREBBP [BioGRID, HINT, KEGG, Lit-BM-17, Wang; PMID 9295363, 10350644, 11564156, 25241761]
- CARM1 (Histone-arginine methyltransferase CARM1) activates CREBBP [BioGRID, Cui2007, HINT, HPRD, HPRD-phos, Lit-BM-17, Wang; PMID 12374746, 11701890, 15731352, 17043108]
- CSNK2A1 (Casein kinase II subunit alpha) acts on CREBBP [HINT, HPRD, Lit-BM-17, PhosphoPoint; PMID 35271311, 9685505, 16051665]
- HIPK2 (Homeodomain-interacting protein kinase 2) activates CREBBP [HPRD, PhosphoPoint, SIGNOR, SPIKE; PMID 11740489, 26247811, 16713569]
- MAPK3 (Mitogen-activated protein kinase 3) acts on CREBBP [HINT, PhosphoSite, iPTMnet; PMID 18443043, 29259132, 21751375]
- PRKCA (Protein kinase C alpha type) inhibits CREBBP [HPRD, NetworKIN, PhosphoSite, SIGNOR, phosphoELM; PMID 11463380, 17570479, 20577053]
- AKT1 (RAC-alpha serine/threonine-protein kinase) activates CREBBP [HINT, PhosphoSite, Wang, iPTMnet; PMID 19995607, 23434580]
- CSNK2A2 (Casein kinase II subunit alpha') acts on CREBBP [HINT, HPRD, PhosphoPoint; PMID 35271311, 9685505]
- FGFR1 (Fibroblast growth factor receptor 1) activates CREBBP [HPRD, Lit-BM-17, PhosphoPoint, Wang; PMID 15929978, 25241761]
- HDAC3 (Histone deacetylase 3) inhibits CREBBP [HPRD, SPIKE; PMID 16528103, 18241676]
- MAPK1 (Mitogen-activated protein kinase 1) activates CREBBP [BioGRID, CA1, Cui2007, HINT, PhosphoSite, Wang, iPTMnet; PMID 8941362, 29259132]
- NFKB1 (Nuclear factor NF-kappa-B p105 subunit) activates CREBBP [CA1, Cui2007, Macrophage, Wang; PMID 9660950, 16835236]
- PIAS1 (E3 SUMO-protein ligase PIAS1) inhibits CREBBP [HINT, HPRD, Wang; PMID 15957955, 28680062]
- RPS6KA1 (Ribosomal protein S6 kinase alpha-1) acts on CREBBP [BioGRID, HPRD, PhosphoPoint; PMID 12540838, 8756728]
- SMAD4 (SMAD family member 4) activates CREBBP [Cui2007, HPRD, NetPath, Wang; PMID 9679056, 9679060]
- SPI1 (Transcription factor PU.1) acts on CREBBP [HPRD, SPIKE; PMID 10050886, 8456286]
- SRCAP (Chromatin remodeling protein SRCAP) activates CREBBP [HINT, HPRD, Lit-BM-17, Wang; PMID 10347196, 11581372]
- SS18L1 (Calcium-responsive transactivator) activates CREBBP [HPRD, SIGNOR; PMID 14716005, 15488321]
- ACVR1 (Activin receptor type-1) acts on CREBBP [HPRD, PhosphoPoint; PMID 9267036]
- ATR (Serine/threonine-protein kinase ATR) acts on CREBBP [SPIKE; PMID 18077418]
- CAMK4 (Calcium/calmodulin-dependent protein kinase type IV) activates CREBBP [HPRD, HPRD-phos, KEGG, PhosphoPoint, PhosphoSite, SIGNOR, iPTMnet, phosphoELM; PMID 11970865]
- CREB3 (Cyclic AMP-responsive element-binding protein 3) inhibits CREBBP [ACSN, KEGG, Wang; PMID 9829964]
- CREB5 (Cyclic AMP-responsive element-binding protein 5) inhibits CREBBP [ACSN, Wang; PMID 9829964]
- CSK (Tyrosine-protein kinase CSK) acts on CREBBP [Cui2007, HPRD, PhosphoPoint; PMID 10801129]
- EID1 (EP300-interacting inhibitor of differentiation 1) inhibits CREBBP [SIGNOR; PMID 11073989]
- GAK (Cyclin-G-associated kinase) acts on CREBBP [HPRD, PhosphoPoint; PMID 15752756]
- HDAC1 (Histone deacetylase 1) activates CREBBP [HPRD, Wang; PMID 16528103]
- KHDRBS2 (KH domain-containing, RNA-binding, signal transduction-associated protein 2) inhibits CREBBP [CA1; PMID 12496368]
- NLK (Serine/threonine-protein kinase NLK) inhibits CREBBP [HPRD, PhosphoPoint, Wang; PMID 14720327]
- PRKACA (cAMP-dependent protein kinase catalytic subunit alpha) activates CREBBP [CA1, Cui2007, Wang; PMID 15299023]
- PRKCD (Protein kinase C delta type) acts on CREBBP [HPRD, HPRD-phos, PhosphoPoint, PhosphoSite, SIGNOR, iPTMnet, phosphoELM; PMID 11463380]
- RPS6KA3 (Ribosomal protein S6 kinase alpha-3) acts on CREBBP [HPRD, PhosphoPoint; PMID 11564891]
- RPS6KA5 (Ribosomal protein S6 kinase alpha-5) acts on CREBBP [HPRD, PhosphoPoint; PMID 12569367]
- RUNX2 (Runt-related transcription factor 2) activates CREBBP [SIGNOR; PMID 20551513]
- Signalling regulators without a cited paper, each acts on CREBBP: ATM [SPIKE]; CAMKK1 [HPRD, phosphoELM]; PRKCB, PRKCE, PRKCG [HPRD, PhosphoSite, phosphoELM]
- Signalling regulators without a cited paper, each activates CREBBP: CAMK2A, GRK7, MKNK2 [KEGG]; CSNK1A1, FZD1, GAPDH, LRP6, MAPK14, PRKACB, PRKACG, PRKX, TGFB1, WNT1 [Wang]
- Signalling regulators without a cited paper, each inhibits CREBBP: CREB3L1, CREB3L2, CREB3L3, CREB3L4 [Wang]; EIF4EBP1 [KEGG]
- AR (Androgen receptor) induces transcription of CREBBP [ExTRI, HTRIdb; PMID 11161315, 15350180, 16344550, 16492776, 18031230, 18819102, 9822653, 20610535]
- HIF1A (Hypoxia-inducible factor 1-alpha) induces transcription of CREBBP [ExTRI, ReMap, RegNetwork, TRED, DoRothEA confidence B; PMID 12542982, 15184875, 15342390, 15907483, 17452336, 19489936, 20547241]
- TP73 (Tumor protein p73) induces transcription of CREBBP [ExTRI, HTRIdb; PMID 10435630, 10648616, 11172610, 21245298]
- YY1 (Transcriptional repressor protein YY1) represses transcription of CREBBP [ARACNe-GTEx, HOCOMOCO, JASPAR, TRRUST, DoRothEA confidence A; PMID 21852380, 9238849]
- ATF1 (Cyclic AMP-dependent transcription factor ATF-1) induces transcription of CREBBP [ExTRI, NTNU.Curated, ReMap, DoRothEA confidence D; PMID 11709699]
- CIITA (MHC class II transactivator) induces transcription of CREBBP [TRRUST; PMID 9858618]
- E2F1 (Transcription factor E2F1) induces transcription of CREBBP [TRRUST, DoRothEA confidence D; PMID 9238849]
- EGR1 (Early growth response protein 1) induces transcription of CREBBP [ExTRI, NTNU.Curated, PAZAR, Pavlidis2021, DoRothEA confidence D; PMID 15225550]
- EP300 (Histone acetyltransferase p300) induces transcription of CREBBP [TRRUST; PMID 9651310]
- FOXP3 (Forkhead box protein P3) regulates transcription of CREBBP [HTRIdb; PMID 20554955]
- MYC (Myc proto-oncogene protein) induces transcription of CREBBP [TRRUST, DoRothEA confidence D; PMID 12776737]
- Transcription factors without a cited paper, each regulates transcription of CREBBP: SPI1 [TFe, DoRothEA confidence A]
- hsa-miR-324-3p targets the mRNA of CREBBP [miRTarBase; PMID 19478946]
- HOTAIR acts on CREBBP [ncRDeathDB; PMID 23375982]
- Phosphorylation at Ser93 by MAPK3 [PhosphoSite]; MAPK1 [PhosphoSite]
- Phosphorylation at Ser302 by CAMK4 [HPRD, KEA, SIGNOR, phosphoELM; PMID 11970865]; CAMKK1 [HPRD, phosphoELM]
- Phosphorylation at Ser437 by PRKCD [HPRD, KEA, PhosphoSite, SIGNOR, phosphoELM; PMID 11463380]; PRKCA [HPRD, KEA, PhosphoSite, phosphoELM; PMID 17570479]; PRKCB [HPRD, PhosphoSite, phosphoELM]; PRKCG [HPRD, PhosphoSite, phosphoELM]; PRKCE [HPRD, PhosphoSite, phosphoELM]
- Methylation at Arg742 by CARM1 [HPRD; PMID 12374746]
- Phosphorylation at Ser1382 by CHUK [PhosphoSite, REACH, SIGNOR, Sparser, dbPTM; PMID 17434128, 21674813, 22435559, 27220480]
- Phosphorylation at Ser1386 by CHUK [PhosphoSite, REACH, RLIMS-P, SIGNOR, Sparser, dbPTM; PMID 17434128, 21674813, 22435559, 27220480]
- Phosphorylation at Thr1871 by AKT1 [PhosphoSite]
- Binding partners, no direction known: AIRE [HINT, HPRD, Lit-BM-17; PMID 10748110, 12929931]; APC [SPIKE; PMID 20936779]; ATF1 [BioGRID, HPRD; PMID 20730097, 8663317]; ATF2 [HINT, InnateDB, KEGG, SPIKE; PMID 9659924, 9786917, 17296604]; BCL3 [HPRD, SPIKE; PMID 10497212, 16713569]; BRCA1 [BioGRID, HINT, HPRD, SPIKE; PMID 9443979, 10655477, 9926942, 16713569]; CDH2 [BioGRID, HPRD; PMID 13678586]; CDKN1A [HINT, Lit-BM-17; PMID 10764767, 33961781, 15743834, 25241761]; CEBPB [HPRD, Wang; PMID 12857754]; CITED1 [CancerCellMap, HPRD, NetPath, Wang; PMID 10722728]; CREBBP [HINT, HPRD, NetPath; PMID 11046145, 11259575, 11463834, 16154077, 19805293, 22136404, 22464331, 24616510, 27056325, 27190605, 27302953, 27682507, 28410781, 28630323, 28892380, 29155580, 29169673, 30258543, 30893604, 33872011, 34962793, 35064087, 38664416, 11773079, 15691881, 9679056]; CTBP1 [Cui2007, HPRD, Wang; PMID 15834423]; DAXX [HINT, HPRD, Lit-BM-17, SPIKE; PMID 11799127, 16287980, 17145710]; E2F5 [HPRD, Wang; PMID 10783242]; EGR1 [HPRD, Lit-BM-17; PMID 9806899]; EIF4G2 [CA1, Cui2007, Wang; PMID 15059963]; EP300 [Cui2007, HINT, HPRD, Wang; PMID 25314079, 35914814, 9267036]; EPAS1 [KEGG, SPIKE, Wang; PMID 8917528]; ETS1 [BioGRID, HINT, HPRD; PMID 7774816, 15572696, 9528793]; ETS2 [HINT, HPRD; PMID 14722092, 15572696, 10358095]; EWSR1 [BioGRID, HINT, HPRD, SPIKE; PMID 12459554, 32238831, 16713569]; FOS [BioGRID, HINT, Lit-BM-17; PMID 10487758, 11782371, 16055710]; FOXM1 [HPRD, InnateDB, SPIKE; PMID 15024056]; FOXO3 [HINT, Lit-BM-17; PMID 15126506, 22474372, 25609649]; GLI3 [HINT, HPRD, NetPath, SPIKE, Wang; PMID 10075717, 32238831]; GTF2B [HINT, HPRD, SPIKE; PMID 10196247, 11782371, 11864601, 7913207]; H4C6 [DIP, HINT, IntAct; PMID 24361270, 10097092, 11163245, 12566391, 12665567, 14720327, 15005629, 18400184, 28680062, 32238831, 37460559]; HIF1A [BioGRID, HINT, HPRD, IntAct, Lit-BM-17, SPIKE, Wang; PMID 16579968, 10202154, 11983697, 15154850, 17382325, 19880525, 21602890, 8917528, 9887100, 11959977, 16543236, 15615775, 18426857, 22219185]; HLF [HPRD, KEGG; PMID 10202154]; HMGA1 [BioGRID, HINT, HPRD, Lit-BM-17; PMID 9809067, 10428834, 10428837]
- Binding partners, no direction known: HNF1B [HPRD, SPIKE; PMID 15509593]; HNF4A [BioGRID, Cui2007, HINT, HPRD, SPIKE, Wang; PMID 10085149, 10882110, 18552123, 9434765, 16713569]; HOXB6 [HINT, HPRD; PMID 11585930, 15269212]; HOXB7 [HINT, HPRD; PMID 10435624, 11585930]; IKBKB [Lit-BM-17, SPIKE; PMID 14597638, 25241761, 17145710]; IKBKG [HPRD, InnateDB, Lit-BM-17, SPIKE; PMID 14597638, 17145710]; IRF5 [DIP, HINT, IntAct, Lit-BM-17; PMID 18836453, 20935208]; IRF7 [HPRD, InnateDB; PMID 12604599]; KAT2A [HPRD, Wang; PMID 9742083]; KLF4 [BioGRID, HINT, HPRD; PMID 21539536, 10666450, 17908689]; KMT2A [HINT, HPRD, Lit-BM-17, SPIKE; PMID 11259575, 12205094, 16799563, 17707401, 23651431]; KPNA2 [BioGRID, HPRD; PMID 10801418, 16969114]; LEF1 [KEGG, Wang]; MAML1 [HPRD, Wang; PMID 12050117]; MAML2 [HPRD, Wang; PMID 15961999]; MAP3K5 [SPIKE; PMID 20936779]; MAPK10 [SPIKE; PMID 20936779]; MDM2 [BioGRID, HPRD; PMID 22349818, 9809062]; MECOM [HPRD, SPIKE; PMID 11568182, 16713569]; MED25 [HPRD, Lit-BM-17; PMID 17641689]; MKNK1 [SPIKE; PMID 20936779]; MSX1 [HPRD, SPIKE; PMID 10215616, 11115394, 16713569]; MYBL2 [BioGRID, HPRD; PMID 11423988]; NAP1L1 [HPRD, Lit-BM-17, SPIKE; PMID 11940655, 17145710]; NCOA1 [HINT, HPRD, IntAct, Lit-BM-17, NetPath, SPIKE, Wang; PMID 11003650, 11113179, 12163591, 12482968, 14722092, 8616895, 9445475, 11971985, 15615775, 16860316, 9192892, 11773079, 16713569]; NCOA6 [HINT, HPRD, Lit-BM-17, SPIKE; PMID 10567404, 10866662, 11158331, 12482968, 17145710]; NFATC2 [DIP, HINT, HPRD, Wang; PMID 19060202, 9625762]; NFIA [HPRD, SPIKE; PMID 10085123]; NKX2-1 [HINT, HPRD, Lit-BM-17; PMID 11076796, 11713256, 15449938]; NR3C1 [BioGRID, HINT, HPRD, SPIKE, Wang; PMID 25511704, 20018896, 9649342, 16713569]
- Binding partners, no direction known: NUP98 [HINT, HPRD; PMID 16651408, 9858599]; PML [HINT, HPRD, SPIKE; PMID 10077561, 12622724, 10610177, 12142048, 12234245, 16713569]; PPARG [BioGRID, HINT, Lit-BM-17, SPIKE; PMID 10622252, 10848596, 15556564, 10339548, 15056000, 17312272, 17704298, 22070604, 36469765, 16713569]; PTMA [HPRD, SPIKE; PMID 11897665, 16713569]; RBBP4 [HPRD, Lit-BM-17, SPIKE; PMID 10866654, 16713569]; SERTAD1 [HINT, HPRD, Lit-BM-17; PMID 12736710, 16098148]; SNAI1 [HINT, Lit-BM-17; PMID 25314079, 34855201]; SND1 [HPRD, NetPath, Wang; PMID 15695802]; SNIP1 [CancerCellMap, HPRD, NetPath, SPIKE, Wang; PMID 10887155]; SOX9 [HPRD, SPIKE; PMID 12732631]; SP1 [BioGRID, Wang; PMID 25294805]; SPIB [HPRD, SPIKE; PMID 11864910]; SRC [BioGRID, Cui2007, SPIKE, Wang; PMID 22364282, 16713569]; SREBF2 [HINT, HPRD, Lit-BM-17, SPIKE; PMID 16799563, 8918891, 25368385, 16713569]; SRF [CA1, Cui2007, HPRD, Lit-BM-17, Wang; PMID 9388250, 12622724]; STAT4 [HPRD, Wang; PMID 14660657]; STAT5A [CA1, Cui2007, SPIKE, Wang; PMID 9037008, 9773981, 17145710]; STAT5B [SPIKE, Wang; PMID 17145710]; SUMO1 [HINT, Lit-BM-17; PMID 23395904, 27129204, 28630323]; TCF3 [BioGRID, HINT, HPRD, Lit-BM-17, Wang; PMID 22387215, 12435739, 15507449, 22207202, 32098872]; TP53BP1 [CA1, Cui2007, Wang; PMID 9215639]; TP73 [BioGRID, HINT, HPRD, MPPI; PMID 11279015, 10648616]; UBE2I [BioGRID, HINT; PMID 22227369, 23395904, 28630323, 28680062]; WT1 [HPRD, SPIKE; PMID 11278547, 16713569]; XRCC6 [HINT, Lit-BM-17; PMID 15023334, 9488450]

Intercellular roles and location: intracellular, receptor
SIGNOR pathways: Thyroid Hormone Metabolism
NetPath pathways: Androgen receptor (AR); Hedgehog; Interleukin-4 (IL-4); Interleukin-6 (IL-6); Prolactin; T Cell Receptor (TCR); Transforming growth factor beta (TGF-beta) receptor; Tumor necrosis factor (TNF) alpha
SignaLink pathways: JAK/STAT